The Amoebapore (Amoebapore) Family (TC 1.C.35)
==============================================

Transporter Classification Database family. Class 1: Channels/Pores; subclass 1.C: Pore-Forming Toxins (Proteins and Peptides).

Amoebapores are protein capable of forming ion channels (pores) in lipid membranes. They are synthesized by the human protozoan parasite, Entamoeba histolytica, the causative agent of amoebiasis. The major pathogenic effect of E. histolytica is its cytolytic capability which is due to amoebapore which kills target cells. Three isoforms of amoebapore have been isolated and characterized biochemically. The mature proteins are 77-88 amino acids in length, although the precursor proteins are larger. Active peptides are present inside cytoplasmic granules of the amoeba trophozoite. Release allows amoebapore to be inserted into the membrane of a target cell without dependency on a specific receptor. The inserted amoebapore protein oligomerizes to form ion channels which lyse the cell. Distant homologues are found in mammals and slime molds. For example, NK-lysin is an effector peptide of cytolytic T-cells and natural killer (NK) cells. Its synthesis is induced by interleukin 2, and it exhibits antibacterial, antifungal, and antitumor activities.

The amoebapore superfamily includes in addition to the amoebapores (1) the saposins, (2) the NK-lysins and granulysins, (3) the pulmonary surfactant proteins B, (4) the acid sphingomyelinases, (5) acyloxyacyl hydrolases and (6) the aspartic proteases. These amoebapore homologues have many properties in common including membrane binding and stability. A new protein, countin, from the cellular slime mold, Dictyostelium discoideum, comprises the eighth family within this superfamily. Most of these other families includes proteins that have not been shown to function in pore-formation.

The generalized transport reaction catalyzed by amoebapores and their homologues is:

Small molecules (in) Small molecules (out)